# ArgR regulon

Organism: Streptomyces coelicolor A3(2)
Source: RegPrecise 3
Regulator type: Transcription factor
Regulation mode: repressor (activator)
Size: 10 genes in 6 operons
Method: comparative genomics reconstruction; positions are relative to the first gene's start codon

Regulated operons:
Operon argG
  Sites: CTTTGCATGGTCATGCGTAA at -37 (score 5.3); TCATGCGTAATGATGCATAC at -27 (score 4.3)
  argG (SCO7036): Argininosuccinate synthase (EC 6.3.4.5)
Operon argH
  Sites: ACATGCAGAGTTCTGCATAC at -59 (score 3.9); TTCTGCATACTCATGCATGA at -49 (score 5.3)
  argH (SCO1570): Argininosuccinate lyase (EC 4.3.2.1)
Operon SCO1086
  Site: CACTGCATAGGTATGCGTTC at -44 (score 4.9)
  SCO1086: Putative transglutaminase
Operon argC-argJ-argB-argD-argR
  Sites: CATTGCATAAACGTGCATCG at -57 (score 4.5); GCACGTATAGTCATGCTCTC at -37 (score 4.1)
  argC (SCO1580): N-acetyl-gamma-glutamyl-phosphate reductase (EC 1.2.1.38)
  argJ (SCO1579): Glutamate N-acetyltransferase (EC 2.3.1.35) / N-acetylglutamate synthase (EC 2.3.1.1)
  argB (SCO1578): Acetylglutamate kinase (EC 2.7.2.8)
  argD (SCO1577): Acetylornithine aminotransferase (EC 2.6.1.11)
  argR (SCO1576): Arginine metabolism transcriptional regulator ArgR, ArgR family
Operon SCO2628
  Site: TGTGGCATGATCATGCATTG at -42 (score 5.1)
  SCO2628 (SCO2686): Predicted transcriptional regulator, LuxR family
Operon cpdB
  Site: CCACGCATGACCACTCAACA at -178 (score 3.6)
  cpdB (SCO2015): 2',3'-cyclic-nucleotide 2'-phosphodiesterase (EC 3.1.4.16)

Biological process: Arginine biosynthesis
Effector: Arginine
Regulator family: ArgR
Regulator locus tag: SCO1576
Regulog: ArgR - Streptomycetaceae
